Pathway figure: Circular RNA SERPINE2 promotes development of glioblastoma by regulating the miR-361-3p/miR-324-5p/BCL2 signaling pathway
Paper: PMC8433060
Possible Mus musculus genes, matched automatically to the figure's text: Bcl2l1, Bcl2, 106821731
